Organism: Bos taurus
Type: enzyme
EC: 2.3.2.23
General function: Involved in ATP binding
Specific function: Accepts ubiquitin from the E1 complex and catalyzes its covalent attachment to other proteins. In vitro catalyzes 'Lys-48'-linked polyubiquitination.

## Pathways
Protein modification; Protein ubiquitination

## Associated metabolites
L-Lysine

Protein: Ubiquitin-conjugating enzyme E2 Q2 (gene UBE2Q2, UniProt Q32L27, BMDBP00976)